# Bromperidol (JAN/USAN/INN)
KEGG drug D01101
Also called: Impromen (TN)

Properties
- Formula: C21H23BrFNO2
- Exact mass: 419.0896
- Mol weight: 420.31

Efficacy
- Antipsychotic, Dopamine D2 receptor antagonist

Targets
- DRD2

Pathways of the targets
- Neuroactive ligand-receptor interaction (hsa04080)
- Dopaminergic synapse (hsa04728)

Metabolism
- Enzyme: CYP3A4

Class
- Neuropsychiatric agent
- DG01478  Dopamine antagonist
- DG01474  Dopamine D2-receptor antagonist
- DG03200  Antipsychotic agent
- DG01940  Butyrophenone derivative
- Metabolizing enzyme substrate
- DG01633  CYP3A/CYP3A4 substrate
- DG02913  CYP3A4 substrate

Classification
- Anatomical Therapeutic Chemical (ATC) classification > N NERVOUS SYSTEM > N05 PSYCHOLEPTICS > N05A ANTIPSYCHOTICS > N05AD Butyrophenone derivatives > N05AD06 Bromperidol
- Therapeutic category of drugs in Japan > 1  Agents affecting nervous system and sensory organs > 11  Agents affecting central nervous system > 117  Psychotropics > 1179  Others
- Drug groups > Neuropsychiatric agent > DG01478  Dopamine antagonist > DG01474  Dopamine D2-receptor antagonist > DG00890  Bromperidol
- Drug groups > Neuropsychiatric agent > DG03200  Antipsychotic agent > DG01940  Butyrophenone derivative > DG00890  Bromperidol
- Drug groups > Metabolizing enzyme substrate > DG01633  CYP3A/CYP3A4 substrate > DG02913  CYP3A4 substrate > DG00890  Bromperidol
- Target-based classification of drugs > G Protein-coupled receptors > Rhodopsin family > Dopamine > DRD2
- Drug metabolizing enzymes and transporters [br08309.html] > Drug metabolizing enzymes

Comment
- Butyrophenone derivative
- Therapeutic category: 1179
- ATC code: N05AD06
- Chemical structure group: DG00890
- Product (DG00890): D01101<JP>

Cross-references
- CAS: 10457-90-6
- PubChem: 7848164
- ChEBI: 31305
- LigandBox: D01101
- J-GLOBAL: J10.460D
